Organisms with evidence: Bacillus subtilis subsp. subtilis str. 168, Escherichia coli str. K-12 substr. MG1655, Staphylococcus aureus, Bacillus spizizenii str. W23, Escherichia coli
Source: MetaCyc
The source copy stores no step order; order and directions below are inferred from shared metabolites.

Reaction steps:
1. UDP-N-acetyl-α-D-glucosamine + di-trans,octa-cis-undecaprenyl phosphate => N-acetyl-α-D-glucosaminyldiphospho-ditrans,octacis-undecaprenol + UMP (EC 2.7.8.33)
   enzyme: UDP-N-acetylglucosamine—undecaprenyl-phosphate N-acetylglucosaminephosphotransferase [Bacillus subtilis], encoded by tagO (BSU35530); inhibited by a tunicamycin; located in plasma membrane (sensu Gram-positive Bacteria)
   enzyme: UDP-N-acetylglucosamine—undecaprenyl-phosphate N-acetylglucosaminephosphotransferase [Escherichia coli], encoded by rfe (b3784); cofactors: Mg2+; activated by CHAPS; inhibited by a tunicamycin; located in inner membrane (sensu Gram-negative Bacteria), cell wall (sensu Gram-negative Bacteria)
   enzyme: UDP-N-acetylglucosamine—undecaprenyl-phosphate N-acetylglucosaminephosphotransferase [Staphylococcus aureus], encoded by tarO (X5EH87); inhibited by a tunicamycin
   enzyme: undecaprenyl-phosphate N-acetylglucosaminyl 1-phosphate transferase [Bacillus subtilis], encoded by tarO (Q3V4K4); inhibited by a tunicamycin
   enzyme: UDP-N-acetylglucosamine—undecaprenyl-phosphate N-acetylglucosaminephosphotransferase, gene not recorded
   enzyme: UDP-N-acetylglucosamine-undecaprenyl-phosphate N-acetylglucosaminephosphotransferase [Escherichia coli], encoded by wecA
2. UDP-α-D-galactose + N-acetyl-α-D-glucosaminyldiphospho-ditrans,octacis-undecaprenol => α-D-galactosyl-(1→3)-N-acetyl-α-D-glucosaminyl-diphospho-ditrans,octacis-undecaprenol + UDP + H+ (EC 2.4.1.343)
   enzyme: UDP-Gal:α-D-GlcNAc-diphosphoundecaprenol α-1,3-galactosyltransferase [Escherichia coli], encoded by wclR (B5T072); cofactors: Mg2+
3. UDP-α-D-glucose + α-D-galactosyl-(1→3)-N-acetyl-α-D-glucosaminyl-diphospho-ditrans,octacis-undecaprenol => UDP + alpha-D-Glc-(1->4)-alpha-D-Gal-(1->3)-alpha-D-GlcNAc-diphospho-ditrans,octacis-undecaprenol + H+ (EC 2.4.1.-)
   enzyme: UDP-glucose:alpha-D-Gal-(1,3)-alpha-D-GlcNAc-PP-Und alpha-(1,4)-glucosyltransferase, gene not recorded
4. GDP-β-colitose + alpha-D-Glc-(1->4)-alpha-D-Gal-(1->3)-alpha-D-GlcNAc-diphospho-ditrans,octacis-undecaprenol => GDP + alpha-D-Col-(1->3)-alpha-D-Glc-(1->4)-alpha-D-Gal-(1->3)-alpha-D-GlcNAc-PP-Und + H+ (EC 2.4.1.-)
   enzyme: GDB-colitose:alpha-D-Glc-(1,4)-alpha-D-Gal-(1,3)-alpha-D-GlcNAc-PP-Und alpha-(1,3)-colitosyltransferase, gene not recorded
5. GDP-β-colitose + alpha-D-Col-(1->3)-alpha-D-Glc-(1->4)-alpha-D-Gal-(1->3)-alpha-D-GlcNAc-PP-Und => GDP + alpha-D-Col-(1->3)-[alpha-D-Col-(1->6)-]-alpha-D-Glc-(1->4)-alpha-D-Gal-(1->3)-alpha-D-GlcNAc-PP-Und + H+ (EC 2.4.1.-)
   enzyme: GDB-colitose:alpha-D-Glc-(1,4)-alpha-D-Gal-(1,6)-alpha-D-GlcNAc-PP-Und alpha-(1,3)-colitosyltransferase, gene not recorded
6. alpha-D-Col-(1->3)-[alpha-D-Col-(1->6)-]-alpha-D-Glc-(1->4)-alpha-D-Gal-(1->3)-alpha-D-GlcNAc-PP-Und + H+ [out] => alpha-D-Col-(1->3)-[alpha-D-Col-(1->6)-]-alpha-D-Glc-(1->4)-alpha-D-Gal-(1->3)-alpha-D-GlcNAc-PP-Und [out] + H+
   enzyme: Escherichia coli O:111 antigen repeat unit flippase, gene not recorded
7. 2 alpha-D-Col-(1->3)-[alpha-D-Col-(1->6)-]-alpha-D-Glc-(1->4)-alpha-D-Gal-(1->3)-alpha-D-GlcNAc-PP-Und => Escherichia coli serotype O:111/Salmonella enterica serotype O:35 O antigen + di-trans,octa-cis-undecaprenyl diphosphate + H+ (EC 2.4.99.-)
   enzyme: Escherichia coli O:111 antigen polymerase, gene not recorded
   follows step 5

Genes (5): tagO, rfe, tarO, wecA, wclR

This is the pathway Escherichia coli serotype O:111/Salmonella enterica serotype O:35 O antigen biosynthesis

Identifier: PWY-8221
Synonyms: Salmonella enterica Group O O antigen biosynthesis
Pathway class: O-Antigen Biosynthesis
Expected taxonomic range: Gammaproteobacteria
